An enzyme

[Reaction]
* (2E,6E)-farnesyl diphosphate = (+)-alpha-barbatene + diphosphate

[Reactions in KEGG]
* trans,trans-Farnesyl diphosphate <=> (+)-alpha-Barbatene + Diphosphate (R09614)

[Substrates]
* (2E,6E)-farnesyl diphosphate

[Products]
* (+)-alpha-barbatene; diphosphate

[Pathways]
* Sesquiterpenoid and triterpenoid biosynthesis (map00909)

The enzyme described above: (+)-alpha-barbatene synthase
EC 4.2.3.69
Class: Lyases > Carbon-oxygen lyases > Acting on phosphates
Systematic name: (2E,6E)-farnesyl-diphosphate diphosphate-lyase [(+)-alpha-barbatene-forming]
Also called: AtBS

[Comment]
* The recombinant enzyme from the plant Arabidopsis thaliana produces 27.3% alpha-barbatene, 17.8% thujopsene (cf. EC 4.2.3.79, thujopsene synthase) and 9.9% beta-chamigrene (cf. EC 4.2.3.78, beta-chamigrene synthase) [1] plus traces of other sesquiterpenoids [2].

[Orthologs]
* (+)-alpha-barbatene/beta-chamigrene/thujopsene synthase (BS, TPS11, K15799): Arabidopsis AT5G44630

[History]
* EC 4.2.3.69 created 2011, modified 2012

[References]
* Wu S et al. Surrogate splicing for functional analysis of sesquiterpene synthase genes. Plant Physiol 138:1322-33 (2005) PMID:15965019
* Tholl D et al. Two sesquiterpene synthases are responsible for the complex mixture of sesquiterpenes emitted from Arabidopsis flowers. Plant J 42:757-71 (2005) PMID:15918888
